Automatic matches of the figure's words to Homo sapiens gene names (unchecked): APC, CD28, CTLA4

Caption: The primary mechanisms of ICIs-associated cardiotoxicity. Surface MHCs and co-inhibitory molecules including B7 or PD-1 ligands on tumor cells as well as APC (e.g., dendritic cells) attach to activated T cells through the TCR, PD-1, and CTLA-4 receptors. Apoptosis of tumor cells induced by ICI is mediated by the activation of T cells. The PD-L1 ligands on cardiomyocytes are hypothesized to be responsible for downregulating this pathway in the myocardium. Myocarditis and atherosclerosis are the primary outcomes of blocking this regulatory pathway. APC, antigen-presenting cell; CTLA-4, cytotoxic T lymphocyte-associated protein-4; MHC, major histocompatibility complex; PD-1, programmed cell death 1; PD-L1, programmed death ligand 1; TCR, T-cell receptor. Figure 2 was modified from Servier Medical Art (http://smart.servier.com/ (accessed on 30 March 2023)), licensed under a Creative Common Attribution 3.0 Generic License (https://creativecommons.org/licenses/by/3.0/ (accessed on 30 March 2023))
Paper: Cardiovascular Complications of Pan-Cancer Therapies: The Need for Cardio-Oncology. Mengjia Chen, et al. Cancers (Basel). 2023 Jun;15(11). PMC10252624, F2
Pathway figure: Primary mechanisms of ICIs-associated cardiotoxicity
